Reaction class: C6a-C8y:O6a+*-*+C8y:C2c+O6a-C8y+O1a; C7a-C8y:O6a+*-*+C8y:C2b+O7a-C8x+O2a
KEGG reaction class RC01369 (atom-type changes at the reaction centre, the different atoms and the matched atoms)

Substrate-product pairs
* 2,2',3-Trihydroxydiphenylether / 2-Hydroxy-6-oxo-6-(2-hydroxyphenoxy)-hexa-2,4-dienoate
* 3-O-Methylgallate / 4-Carboxy-2-hydroxy-6-methoxy-6-oxohexa-2,4-dienoate

Reactions
* 2,2',3-Trihydroxydiphenylether + Oxygen <=> 2-Hydroxy-6-oxo-6-(2-hydroxyphenoxy)-hexa-2,4-dienoate (R05413)
* 3-O-Methylgallate + Oxygen <=> 4-Carboxy-2-hydroxy-6-methoxy-6-oxohexa-2,4-dienoate (R09272)

Pathways
* Dioxin degradation (rn00621)
* Aminobenzoate degradation (rn00627)
* Metabolic pathways (rn01100)
* Microbial metabolism in diverse environments (rn01120)
* Degradation of aromatic compounds (rn01220)

Orthologs
* protocatechuate 4,5-dioxygenase, alpha chain [EC:1.13.11.8] (K04100)
* protocatechuate 4,5-dioxygenase, beta chain [EC:1.13.11.8] (K04101)
* 3-O-methylgallate 3,4-dioxygenase [EC:1.13.11.-] (K15065)
* 2,2',3-trihydroxybiphenyl dioxygenase [EC:1.13.11.-] (K15749)
